A human gene variant entry

[Variations]
- mutations; OmimVar: 118661

[Networks]
- Cytoskeleton in muscle cells (nt06539)

[Diseases]
- Vitreoretinal degeneration (H00805)

Name of this variant: VCAN mutation
KEGG variant 1462v1, Homo sapiens
Type: Loss of function
Gene: VCAN  versican core protein isoform 1 precursor

[References]
- Mukhopadhyay A et al. Erosive vitreoretinopathy and wagner disease are caused by intronic mutations in CSPG2/Versican that result in an imbalance of splice variants. Invest Ophthalmol Vis Sci 47:3565-72 (2006) doi:10.1167/iovs.06-0141
